Organism: Chlorobaculum parvum (strain DSM 263 / NCIMB 8327) (Chlorobium vibrioforme subsp. thiosulfatophilum)

Sub-pathway: L-homocysteine from S-adenosyl-L-homocysteine
Step 1 of 1: Adenosylhomocysteinase, gene ahcY (Cpar_0688), UniProt B3QMF5, EC 3.13.2.1
  S-adenosyl-L-homocysteine + H2O = L-homocysteine + adenosine [RHEA:21708]
  Cofactors: NAD(+)
  Location: Cytoplasm
  Evidence for the pathway: by sequence model

Pathway: L-homocysteine biosynthesis (amino-acid biosynthesis) in Chlorobaculum parvum (strain DSM 263 / NCIMB 8327) (Chlorobium vibrioforme subsp. thiosulfatophilum).
